map1b (ZFIN:ZDB-GENE-130530-690)
Organism: Danio rerio
Type: Gene Ontology causal activity model

Annotated activities:
- map1b acts causally upstream of or within microtubule cytoskeleton organization [PMID 26782621]
- map1b acts causally upstream of or within regulation of microtubule depolymerization [PMID 26782621]
- map1b acts causally upstream of or within neural tube development [PMID 26782621]
- map1b acts causally upstream of or within neural plate development [PMID 26782621]